sphingosine 1-phosphate
organism not stated, Comparative Toxicogenomics Database, MeSH C060506

Sphingosine 1-phosphate results in increased activity of protein:
- S1PR1, S1PR5 (PMID 29556671)

Interactions in context:
- siponimod inhibits the reaction [sphingosine 1-phosphate results in increased activity of S1PR1 protein] (PMID 29556671)
- siponimod inhibits the reaction [sphingosine 1-phosphate results in increased activity of S1PR5 protein] (PMID 29556671)
- [SPHK1 protein results in increased metabolism of Ceramides] which results in increased chemical synthesis of sphingosine 1-phosphate (PMID 21500096)
